Hoxd13: innate immunity interactions
Curated in InnateDB. Organism: Mus musculus.

Hoxd13 interacts with Meis1 (physical association). two hybrid, PMID 16087734; two hybrid, PMID 15617687
Smad1 interacts with Hoxd13 (physical association). anti tag coimmunoprecipitation, fibroblast, embryonic fibroblast cell line, PMID 16087734; affinity chromatography technology, PMID 16087734
Smad5 physically interacts with Hoxd13 (physical interaction). two hybrid, PMID 16087734